CS
Organism: Homo sapiens
Identifier: O75390
Protein name: Citrate synthase, mitochondrial

Regulation collected from pathway and interaction resources:
CSKMT (Citrate synthase-lysine N-methyltransferase CSKMT, mitochondrial) inhibits CS [SIGNOR; PMID 34929314]
TEAD1 (Transcriptional enhancer factor TEF-1) represses transcription of CS [ExTRI, NTNU.Curated; PMID 7775450, 9259315]
AR (Androgen receptor) regulates transcription of CS [HTRIdb; PMID 20610535]
Methylation at Lys395 by CSKMT [SIGNOR; PMID 34929314]
Binding partners, no direction known: CRYAB [BioGRID, HINT, HPRD, SPIKE; PMID 11377425, 16274233, 28130664, 16189514]; MDH2 [HPRD, SPIKE; PMID 7285903, 9792662, 16189514]

Intercellular roles and location: intracellular